Pathogenic immune evasion mechanisms of MPXV infection
The Impact of Monkeypox Virus Infection on Pregnancy Outcome: Clinical Features and Potential Pathogenic Mechanisms. Jingyi Wu, et al. J Immunol Res. 2026;2026(NA). PMC13140440, F4

Pathogenic immune evasion mechanisms of MPXV infection. (a) MPXV impairs NK cell function by inhibiting the expression of chemokines (CCR5, CXCR3, CCR6), thereby decreasing IFN‐γ and TNF‐α secretion. (b) MPXV‐encoded M2 protein can disrupt T cell activation by binding to the hB7.1/2 receptor of APC. (c) The MPXV‐encoded F3 protein blocks the binding of virus‐produced dsRNA and PKR, thereby antagonizing the IFN‐mediated antiviral immune response. (d) MPXV late structural protein F17 inhibits the cGAS‐STING antiviral pathway by dysregulating the mTORC1‐mTORC2 complex. (e) The PoxS fusion protein of MPXV interacts with STAT2 and blocks IFN‐induced expression of antiviral genes. (f) MOPICE encoded by clade I MPXV inhibits complement activation by preventing the formation of C3 convertase. (g) MPXV‐encoded Q8V547 and B12R (OPG046) proteins act as apoptosis regulators and inhibit the apoptosis of host cells. (h) The MPXV‐encoded CrmB (OPG135) protein competitively binds to TNF‐α, preventing it from binding with the corresponding receptor, thereby interfering with the extrinsic apoptotic pathway induced by TNF‐α. (i) The MPXV‐encoded BR‐203 (OPG015) protein avoids apoptosis in infected lymphocytes and facilitates virus propagation within host cells

Possible Homo sapiens genes, matched automatically to the figure's text: TNF, CCR5, CXCR3, CCR6, CD28, F3, CGAS, IRF3, STAT2, SAMD9, SAMD9L, IFIT3, ISG15, C3
